Pathway figure: Diagram of the WNT pathway
Paper: Stem cell signaling as a target for novel drug discovery: recent progress in the WNT and Hedgehog pathways. Songzhu Michael An, et al. Acta Pharmacol Sin. 2013 Jun;34(6):777-783. PMC4002899, F2

Caption: A diagram of the WNT pathway.
